MNXR149610: N-acylsphingosine amidohydrolase

Reaction: sphinganine (MNXM733692) + Carboxylic acid (MNXM739620) = Dihydroceramide (MNXM738867) + H2O (WATER)
Not balanced or not checked.
Compounds:
- sphinganine (MNXM733692; chebi:57817), C18H40NO2, charge 1, SMILES CCCCCCCCCCCCCCC[C@@H](O)[C@@H]([NH3+])CO
- Carboxylic acid (MNXM739620; seedM:cpd00049), CHO2*, charge 0, SMILES [*]C(=O)O[H]
- Dihydroceramide (MNXM738867; seedM:cpd08908), C19H38NO3*, charge 0, SMILES [*]C(=O)N[C@@H](CO)[C@H](O)CCCCCCCCCCCCCCC
- H2O (WATER; mnx:WATER), H2O, charge 0, SMILES [H]O[H]
EC numbers: 3.5.1.23 (ceramidase)

The same reaction in each source database:
- ModelSEED rxn04375 (N-acylsphingosine amidohydrolase; R06518): H2O + Dihydroceramide = Carboxylic acid + Sphinganine
